Organism: Homo sapiens
Source: PhosphoSitePlus kinase-substrate dataset
Notation: residue and position, then seven residues on each side, with modifiable residues in lower case

Substrates (2):
- AKT1 (AKT serine/threonine kinase 1): T308 kDGAtMKtFCGtPEy in Pkinase (in vivo)
- MLKL (mixed lineage kinase domain like pseudokinase): Y376 DRVkstAyLSPQELE in PK_Tyr_Ser-Thr (in vivo and in vitro)

Kinase: TYRO3 (TYRO3 protein tyrosine kinase)
